Pathway figure: Membrane events of the early signalling cascade induced in plant suspension cells by defence elicitors
Paper: Plasma membrane order and fluidity are diversely triggered by elicitors of plant defence. Roman Sandor, et al. J Exp Bot. 2016 Sep;67(17):5173-5185. PMC5014163, F7

Caption: Membrane events of the early signalling cascade induced in plant suspension cells by defence elicitors. (A) In tobacco cells, a different mode of recognition could be proposed to detect cryptogein (cry), flagellin (flg22), and oligogalacturonide (OG). Elicitor perception triggers kinase activation that leads to calcium influx. Both mechanisms are able to activate the NADPH oxidase-driven ROS burst, which in turn increases membrane order. In parallel, the sterol-trapping ability of cryptogein leads to an increase in membrane fluidity which enhances the ROS burst intensity. (B) In Arabidopsis cells, upon flg22 binding to its receptor, complex formation triggers rapid phosphorylation events. The signal transduction downstream of ligand perception includes a Ca2+ burst and activation of RBOH required for the ROS burst. Activation of RBOH is required for the increase of membrane order. In this cell context, cryptogein is still able to trap sterol, and concomitantly to increase membrane fluidity, without inducing any signalling pathway.
